Pathway: polypeptide chain elongation
Organism: Lactococcus lactis subsp. lactis (strain IL1403) (Streptococcus lactis)

Class: Protein biosynthesis

Member: Elongation factor P, gene efp (LL0692), UniProt Q9CHN6
  Location: Cytoplasm
  Function: Involved in peptide bond synthesis. Stimulates efficient translation and peptide-bond synthesis on native or reconstituted 70S ribosomes in vitro. Probably functions indirectly by altering the affinity of the ribosome for aminoacyl-tRNA, thus increasing their reactivity as acceptors for peptidyl transferase (By similarity).
